Overflow metabolism

Organism: Bacillus subtilis 168
Source: SubtiWiki functional category

Parent categories: Metabolism > Carbon metabolism > Carbon core metabolism

Genes and their functions:
- ackA (BSU_29470): overflow metabolism
   product: acetate kinase
   EC: 2.7.2.1
   reaction: acetate + ATP => acetyl phosphate + ADP (according to UniProt)
   localization: cytoplasm (according to Swiss-Prot)
- alsD (BSU_36000): overflow metabolism
   product: acetolactate decarboxylase
   EC: 4.1.1.5
   reaction: (2S)-2-acetolactate + H+ => (R)-acetoin + CO2 (according to UniProt)
   modification: phosphorylated on ser/ thr/ tyr [PMID 16493705], in vitro phosphorylated by prkC on Ser-88 [PMID 20389117]
- alsR (BSU_36020): regulation of acetoin synthesis (alsS-alsD)
   product: transcriptional activator (LysR family)
   reaction: binds the promoter region of the alsS-alsD operon in the presence of acetate, activates transcription [PMID 30039521]
   effectors: acetate (2 molecules per molecule of AlsR) acts as co-factor that triggers activity [PMID 30039521]
- alsS (BSU_36010): overflow metabolism
   product: acetolactate synthase
   EC: 2.2.1.6
   reaction: H+ + 2 pyruvate => (2S)-2-acetolactate + CO2 (according to UniProt)
   cofactors: Mg2 [PMID 25393087]; TPP [PMID 25393087]; FAD (according to UniProt)
- bdhA (BSU_06240): overflow metabolism, fermentation
   product: acetoine/ butanediol dehydrogenase
   EC: 1.1.1.76
   reaction: formation of butanediol from acetoin [PMID 18820069]; (R,R)-butane-2,3-diol + NAD+ => (R)-acetoin + H+ + NADH (according to UniProt)
   cofactors: NAD+ (according to UniProt)
   modification: phosphorylated on Arg-13 [PMID 22517742]
- lctP (BSU_03060): lactate excretion
   product: L-lactate permease
   localization: cell membrane (according to UniProt)
- ldh (BSU_03050): overflow metabolism, fermentation
   product: L-lactate dehydrogenase
   EC: 1.1.1.27
   reaction: (S)-lactate + NAD+ => H+ + NADH + pyruvate (according to UniProt)
   modification: phosphorylation on Tyr-224 [PMID 17218307]
   localization: cytoplasm (according to Swiss-Prot)
- pta (BSU_37660): overflow metabolism
   product: phosphotransacetylase
   EC: 2.3.1.8
   reaction: acetyl-CoA + phosphate => acetyl phosphate + CoA (according to UniProt)
   modification: phosphorylation on (Ser-123 OR Thr-128 OR Ser-129) [PMID 17218307]
   localization: cytoplasm (according to Swiss-Prot)
- rex (BSU_05970): regulation of fermentation and anaerobic respiration
   product: transcriptional repressor
   effectors: NADH (indication of low oxygen concentration) releases Rex from DNA [PMID 18485070], Rex has a very high affinity for NADH
   localization: cytoplasm (according to Swiss-Prot)
